MNXR137091: 6-Aminohexanoate transport via proton symport

Reaction: PMF [side 1] + 6-aminohexanoate [side 1] = PMF [side 2] + 6-aminohexanoate [side 2]
Mass and charge balanced. Transport between compartments.
Compounds:
- PMF (MNXM01; mnx:PMF), H, charge 1, SMILES [H+]
- 6-aminohexanoate (MNXM2339; chebi:57826), C6H13NO2, charge 0, SMILES [NH3+]CCCCCC(=O)[O-]

The same reaction in each source database:
- ModelSEED rxn12573 (6-Aminohexanoate transport via proton symport): H+ [outside] + Epsilcapramine [outside] = H+ [inside] + Epsilcapramine [inside]
